# Glucuronolactone (JAN)
KEGG drug D01800
Also called: Glucurolactone (INN); Guronsan (TN)

## Properties
  Formula: C6H8O6
  Exact mass: 176.0321
  Mol weight: 176.12

## Efficacy
  Liver function improving agent

## Classification
  Risk category of Japanese OTC drugs > Third-class OTC drugs > Inorganic and organic chemicals > Glucuronolactone

## Comment
  Same as: C02670

## Cross-references
  CAS: 32449-92-6
  PubChem: 7848862
  ChEBI: 18268 24301
  LigandBox: D01800
  NIKKAJI: J3.805I
